Pck1: innate immunity interactions
Curated in InnateDB. Organism: Mus musculus.

- Hnf4a physically interacts with Pck1 (physical interaction; Pck1 dna). electrophoretic mobility supershift assay, PMID 14722127